Peptidoglycan biosynthesis in Bacillus cereus (strain B4264)

Class: Cell wall biogenesis

Member: Phospho-N-acetylmuramoyl-pentapeptide-transferase, gene mraY (BCB4264_A4014), UniProt B7H6P9, EC 2.7.8.13
  UDP-N-acetyl-alpha-D-muramoyl-L-alanyl-gamma-D-glutamyl-meso-2,6-diaminopimeloyl-D-alanyl-D-alanine + di-trans,octa-cis-undecaprenyl phosphate = di-trans,octa-cis-undecaprenyl diphospho-N-acetyl-alpha-D-muramoyl-L-alanyl-D-glutamyl-meso-2,6-diaminopimeloyl-D-alanyl-D-alanine + UMP [RHEA:28386]
  Cofactors: Mg(2+)
  Location: Cell membrane; Multi-pass membrane protein
  Evidence for the pathway: by sequence model
Member: UDP-N-acetylmuramate--L-alanine ligase, gene murC (BCB4264_A4799), UniProt B7H746, EC 6.3.2.8
  UDP-N-acetyl-alpha-D-muramate + L-alanine + ATP = UDP-N-acetyl-alpha-D-muramoyl-L-alanine + ADP + phosphate + H(+) [RHEA:23372]
  Location: Cytoplasm
  Function: Cell wall formation.
  Evidence for the pathway: by sequence model
Member: UDP-N-acetylmuramoylalanine--D-glutamate ligase, gene murD (BCB4264_A4013), UniProt B7H6P8, EC 6.3.2.9
  UDP-N-acetyl-alpha-D-muramoyl-L-alanine + D-glutamate + ATP = UDP-N-acetyl-alpha-D-muramoyl-L-alanyl-D-glutamate + ADP + phosphate + H(+) [RHEA:16429]
  Location: Cytoplasm
  Function: Cell wall formation. Catalyzes the addition of glutamate to the nucleotide precursor UDP-N-acetylmuramoyl-L-alanine (UMA).
  Evidence for the pathway: by sequence model
Member: Glutamate racemase, gene murI (BCB4264_A4603), UniProt B7HEB5, EC 5.1.1.3
  L-glutamate = D-glutamate [RHEA:12813]
  Evidence for the pathway: by sequence model
